LexA regulon
Hyphomonas neptunium ATCC 15444, RegPrecise 3

Biological process: SOS response
Effector: DNA damage
Regulator family: LexA
Regulator locus tag: HNE_1786
Regulog: LexA - Rhodobacterales
Regulator type: Transcription factor
Regulation mode: repressor
Size: 9 genes in 7 operons
Method: comparative genomics reconstruction; positions are relative to the first gene's start codon

Regulated operons:
- uvrD. Site: GAAAAAAGCGCAAAC at -138 (score -0.9). Genes: uvrD (HNE_2938): ATP-dependent DNA helicase II.
- imuA-imuB-dnaE2. Site: GAACAAAATAAGAAC at -17 (score 1.2). Genes: imuA (HNE_2464): Predicted RecA/RadA recombinase; imuB (HNE_2465): DNA polymerase-like protein PA0670; dnaE2 (HNE_2466): DNA polymerase III alpha subunit (EC 2.7.7.7).
- uvrA. Site: GTTCACATTTTGTTC at -95 (score 5.3). Genes: uvrA (HNE_2765): Excinuclease ABC subunit A.
- PF04055. Site: GTTCTTGCTTTGTTC at -100 (score 5.3). Genes: PF04055 (HNE_1903): Radical SAM domain protein.
- recA. Site: GTTTCTGCTTTGTTC at -128 (score 4.6). Genes: recA (HNE_2742): Recombinase A.
- rmuC. Site: GTTCCGATTATGTTC at -41 (score 4.6). Genes: rmuC (HNE_0511): DNA recombination protein RmuC.
- radA. Site: GTCCATTTTTCGTTC at -294 (score 4.3). Genes: radA (HNE_0720): DNA repair protein RadA.
